NKX2-5
Organism: Homo sapiens

Complexes listed under this subunit:
NKX2-5 x2, TBX5 x2 [PDB; PDB:4s0h]
NKX2-5 x3, MEF2A x6 [PDB; PDB:6wc2]
NKX2-5 x2, MEF2B x4 [PDB; PDB:6wc5]
Foxh1-Nkx2-5 complex: FOXH1, NKX2-5 [Compleat; PMID 15363409]
NKX2-5 transcription factor complex: NKX2-5 x2 [ComplexPortal, PDB; PMID 22849347, 14755292, 11042197; PDB:3RKQ, PDB:3rkq]